Relations of Homo sapiens IL2RA in PhosphoSitePlus, through Pathway Commons

IL2RA has its phosphorylation controlled by PRKCA [PMID 2941417].